# acetyl-CoA:acetaldehyde acetyltransferase
KEGG reaction R09524

## Equation
Acetoin + CoA + NAD+ <=> Acetaldehyde + Acetyl-CoA + NADH + H+

## Compounds
* NAD+ (C00003, C21H28N7O14P2)
* NADH (C00004, C21H29N7O14P2)
* CoA (C00010, C21H36N7O16P3S)
* Acetyl-CoA (C00024, C23H38N7O17P3S)
* H+ (C00080, H)
* Acetaldehyde (C00084, C2H4O)
* Acetoin (C00466, C4H8O2)

## Substrate-product pairs
* NAD+ / NADH (RC00001)
* CoA / Acetyl-CoA (RC00004)
* Acetaldehyde / Acetoin (RC02641)

## Enzymes
* acetoin dehydrogenase system (EC 2.3.1.190)

## Cross-references
* RHEA: 27372
